MNXR172530: alpha-D-xyloside xylohydrolase

Reaction: XXXG (MNXM1099971) + H2O (WATER) = hydrolyzed XXXG (MNXM1099982)
Not balanced or not checked.
Compounds:
- XXXG (MNXM1099971; sabiorkM:30548)
- H2O (WATER; mnx:WATER), H2O, charge 0, SMILES [H]O[H]
- hydrolyzed XXXG (MNXM1099982; sabiorkM:30559)
EC numbers: 3.2.1.177 (alpha-D-xyloside xylohydrolase)

The same reaction in each source database:
- SABIO-RK 14696: H2O + XXXG = hydrolyzed XXXG
